MNXR106318: Utilized transport

Reaction: hexadecanoate [side 1] + (R)-carnitine [side 2] = hexadecanoate [side 2] + (R)-carnitine [side 1]
Mass and charge balanced. Transport between compartments.
Compounds:
- hexadecanoate (MNXM108; chebi:7896), C16H31O2, charge -1, SMILES CCCCCCCCCCCCCCCC(=O)[O-]
- (R)-carnitine (MNXM1105737; chebi:16347), C7H15NO3, charge 0, SMILES C[N+](C)(C)C[C@H](O)CC(=O)[O-]

The same reaction in each source database:
- BiGG r2508 (Utilized transport): L-Carnitine [cytosol] + Hexadecanoate (n-C16:0) [endoplasmic reticulum] = Hexadecanoate (n-C16:0) [cytosol] + L-Carnitine [endoplasmic reticulum]
